Reaction: NAD+ + alpha-D-Glucose <-> NADH + H+ + D-Gluconate (SABIO-RK)

Bacillus subtilis: inositol 2-dehydrogenase (EC 1.1.1.18), iolG (P26935). Source: Purification and properties of Bacillus subtilis inositol dehydrogenase (PMID 112095).
  alpha-D-Glucose + NAD+ => H+ + NADH + D-Gluconate; pH 9, 25 °C; concentration(NAD+) 0.0005 M, Vmax 0.000225 ± 2.417e-05 mol s^-1 g^-1, concentration(unknown compound) 0.005 mg/ml, Km(alpha-D-Glucose) 0.0556 ± 0.0071 M